Ligand: Adgrl1
Organism: Mus musculus
Protein name: Adhesion G protein-coupled receptor L1

Receptors in cell-cell communication lists:
Nrxn1 (Neurexin-1): listed by ConnectomeDB2025; inferred from the human pair; PMID 22262843
Nrxn2 (Neurexin-2): listed by ConnectomeDB2025; inferred from the human pair; PMID 22262843
Nrxn3 (Neurexin-3): listed by ConnectomeDB2025; inferred from the human pair; PMID 22262843
Tenm2 (Teneurin-2): listed by ConnectomeDB2025; inferred from the human pair; PMID 21724987
Tenm4 (Teneurin-4): listed by ConnectomeDB2025; inferred from the human pair; PMID 24273166